A KEGG ortholog group

## Pathways
Two-component system (map02020)

## Functional classification
KEGG Orthology (KO) > Brite Hierarchies > Protein families: signaling and cellular processes > Transporters
Transporters > ABC transporters, prokaryotic type > ABC-2 type and other transporters > Uncharacterized ABC transporter

Name of this ortholog: putative ABC transport system ATP-binding protein
KEGG ortholog K11635
Symbol: yxdL

## Genes in model organisms
Bacillus subtilis subsp. subtilis 168: yxdL

## Cross-references
COG: COG1136
TC: 3.A.1.134.6

## References
Pietiainen M et al. Cationic antimicrobial peptides elicit a complex stress response in Bacillus subtilis that involves ECF-type sigma factors and two-component signal transduction systems. Microbiology 151:1577-92 (2005) PMID:15870467 [Bacillus]
